Receptor: Bmp2
Organism: Mus musculus
Protein name: Bone morphogenetic protein 2

Ligands in cell-cell communication lists:
1. A0A0G2JEU2: listed by OmniPath ligrecextra; inhibition
2. A6H5Z6: listed by OmniPath ligrecextra; inhibition; PMID 15064755
3. Grem1 (Gremlin-1): listed by OmniPath ligrecextra; PMID 15064755
4. Grem2 (Gremlin-2): listed by OmniPath ligrecextra; inhibition; PMID 15039429
5. Lefty1 (Left-right determination factor 1): listed by OmniPath ligrecextra; inhibition
6. Lefty2 (Left-right determination factor 2): listed by OmniPath ligrecextra; inhibition
7. Nbl1 (Neuroblastoma suppressor of tumorigenicity 1): listed by OmniPath ligrecextra; inhibition
8. Nog (Noggin): listed by OmniPath ligrecextra; inhibition; PMID 19804412, 10657699, 36642181, 15064755, 12700180